Reaction: propanoyl-CoA + glyoxylate = (2R,3S)-beta-methylmalyl-CoA
Mass and charge balanced.

The same reaction in each source database:
- Rhea: (2R,3S)-beta-methylmalyl-CoA = propanoyl-CoA + glyoxylate
- SABIO-RK: Glyoxylate + Propanoyl-CoA = L-erythro-3-Methylmalyl-CoA

Names: malyl-CoA lyase
EC numbers: 4.1.3.24 (malyl-CoA lyase)
Source identifiers: Rhea 38259, SABIO-RK 1252
MetaNetX MNXR167440
